guanosine-3',5'-bis(diphosphate) 3'-diphosphatase
Rhea reaction RHEA:14253

Enzyme classification: EC 3.1.7.2, guanosine-3',5'-bis(diphosphate) 3'-diphosphatase
Equation: guanosine 3',5'-bis(diphosphate) + H2O = GDP + diphosphate + H(+)
Left side:
- guanosine 3',5'-bis(diphosphate) [guanosine 3',5'-bis(diphosphate)(5−)]: CHEBI:77828; formula C10H12N5O17P4, charge -5; SMILES Nc1nc2c(ncn2[C@@H]2O[C@H](COP(=O)([O-])OP(=O)([O-])O)[C@@H](OP(=O)([O-])OP(=O)([O-])[O-])[C@H]2O)c(=O)[nH]1
- H2O [water]: CHEBI:15377; formula H2O, charge 0; SMILES O
Right side:
- GDP [GDP(3−)]: CHEBI:58189; formula C10H12N5O11P2, charge -3; SMILES Nc1nc2c(ncn2[C@@H]2O[C@H](COP(=O)([O-])OP(=O)([O-])[O-])[C@@H](O)[C@H]2O)c(=O)[nH]1
- diphosphate [diphosphate(3−)]: CHEBI:33019; formula HO7P2, charge -3; SMILES O=P([O-])([O-])OP(=O)([O-])O
- H(+) [hydron]: CHEBI:15378; formula H, charge 1; SMILES [H+]
Reaction SMILES (left to right): NC1=NC2=C(N=CN2[C@@H]2O[C@H](COP(=O)([O-])OP(=O)([O-])O)[C@@H](OP(=O)([O-])OP(=O)([O-])[O-])[C@H]2O)C(=O)N1.[H]O[H]>>NC1=NC2=C(N=CN2[C@@H]2O[C@H](COP(=O)([O-])OP(=O)([O-])[O-])[C@@H](O)[C@H]2O)C(=O)N1.O=P([O-])([O-])OP(=O)([O-])O.[H+]
Status: approved, chemically balanced.
Gene Ontology function: GO:0008893 guanosine-3',5'-bis(diphosphate) 3'-diphosphatase activity
Cross-references: EcoCyc PPGPPSYN-RXN; MetaCyc PPGPPSYN-RXN; KEGG R00336

Enzymes curated in Swiss-Prot (19 proteins, 19 organisms):
- Drosophila melanogaster (Fruit fly): Mesh1, Guanosine-3',5'-bis(diphosphate) 3'-pyrophosphohydrolase MESH1 (Q9VAM9; experimental; PMID:20818390)
- Homo sapiens (Human): HDDC3, Guanosine-3',5'-bis(diphosphate) 3'-pyrophosphohydrolase MESH1 (Q8N4P3; experimental; PMID:20818390)
- Mycobacterium tuberculosis (strain ATCC 25618 / H37Rv): relA, Bifunctional (p)ppGpp synthase/hydrolase RelA (P9WHG9; experimental; PMID:10375643)
- Aquifex aeolicus (strain VF5): spoT, Guanosine-3',5'-bis(diphosphate) 3'-pyrophosphohydrolase (O67012)
- Borreliella burgdorferi (strain ATCC 35210 / DSM 4680 / CIP 102532 / B31) (Borrelia burgdorferi): spoT, Guanosine-3',5'-bis(diphosphate) 3'-pyrophosphohydrolase (O51216)
- Danio rerio (Zebrafish) (Brachydanio rerio): hddc3, Guanosine-3',5'-bis(diphosphate) 3'-pyrophosphohydrolase MESH1 (Q568P1)
- Escherichia coli (strain K12): spoT, Bifunctional (p)ppGpp synthase/hydrolase SpoT (P0AG24)
- Escherichia coli O157:H7: spoT, Guanosine-3',5'-bis(diphosphate) 3'-pyrophosphohydrolase (P0AG25)
- Haemophilus influenzae (strain ATCC 51907 / DSM 11121 / KW20 / Rd): spoT, Guanosine-3',5'-bis(diphosphate) 3'-pyrophosphohydrolase (P43811)
- Mus musculus (Mouse): Hddc3, Guanosine-3',5'-bis(diphosphate) 3'-pyrophosphohydrolase MESH1 (Q9D114)
- Mycobacterium tuberculosis (strain CDC 1551 / Oshkosh): relA, Bifunctional (p)ppGpp synthase/hydrolase RelA (P9WHG8)
- Mycoplasmoides genitalium (strain ATCC 33530 / DSM 19775 / NCTC 10195 / G37) (Mycoplasma genitalium): spoT, Probable guanosine-3',5'-bis(diphosphate) 3'-pyrophosphohydrolase (P47520)
- Mycoplasmoides pneumoniae (strain ATCC 29342 / M129 / Subtype 1) (Mycoplasma pneumoniae): spoT, Probable guanosine-3',5'-bis(diphosphate) 3'-pyrophosphohydrolase (P75386)
- Shigella flexneri: spoT, Guanosine-3',5'-bis(diphosphate) 3'-pyrophosphohydrolase (P0AG26)
- Spiroplasma citri: spoT, Guanosine-3',5'-bis(diphosphate) 3'-pyrophosphohydrolase (O34098)
- Streptococcus dysgalactiae subsp. equisimilis (Streptococcus equisimilis): relA, Bifunctional (p)ppGpp synthase/hydrolase RelA (Q54089)
- Synechocystis sp. (strain ATCC 27184 / PCC 6803 / Kazusa): spoT, Probable guanosine-3',5'-bis(diphosphate) 3'-pyrophosphohydrolase (P74007)
- Vibrio cholerae serotype O1 (strain ATCC 39315 / El Tor Inaba N16961): spoT, Guanosine-3',5'-bis(diphosphate) 3'-pyrophosphohydrolase (Q9KNM2)
- Xenopus tropicalis (Western clawed frog) (Silurana tropicalis): hddc3, Guanosine-3',5'-bis(diphosphate) 3'-pyrophosphohydrolase MESH1 (Q28C98)

Literature: PMID:114395, PMID:20818390, PMID:12003927, PMID:365225, PMID:10995231
